Organism: Escherichia coli K-12
Cofactors: 4Fe-4S, Manganese
EC: 1.17.7.1

Function:
Involved in catalytic activity. Converts 2C-methyl-D-erythritol 2,4-cyclodiphosphate (ME-2,4cPP) into 1-hydroxy-2-methyl-2-(E)-butenyl 4-diphosphate.

Reactions catalysed:
a reduced flavodoxin +  2-C-Methyl-D-erythritol-2,4-cyclodiphosphate => Water + Hydrogen Ion + an oxidized flavodoxin + 1-hydroxy-2-methyl-2-(E)-butenyl 4-diphosphate

Enzyme or complex: 1-hydroxy-2-methyl-2-(E)-butenyl 4-diphosphate synthase (4-hydroxy-3-methylbut-2-en-1-yl diphosphate synthase, ispG, UniProt P62620)